Kinetic measurements of one enzymatic reaction
Trichoderma reesei: beta-galactosidase (EC 3.2.1.23), bga1 (Q70SY0). Source: Characterization of the bga1-encoded glycoside hydrolase family 35 beta-galactosidase of Hypocrea jecorina with galacto-beta-D-galactanase activity (PMID 17381511).
  forward direction; rate law Michaelis-Menten; recombinant; pH 5, 30 °C; Km(Galactan) 38.34 ± 6.87 mg/ml, kcat/Km(Galactan) 0.18 ± 0.05 l g^-1 s^-1, concentration(unknown compound) 0.001 mg/ml, Vmax 5.78e-05 ± 1.032e-05 mol s^-1 g^-1, kcat 6.87 ± 1.23 s^-1
  forward direction; rate law Michaelis-Menten; recombinant; pH 5, 30 °C; kcat/Km(Galactan) 0.13 ± 0.03 l g^-1 s^-1, Vmax 2.793e-05 ± 5.2e-06 mol s^-1 g^-1, Km(Galactan) 25.7 ± 4.82 mg/ml, kcat 3.32 ± 0.62 s^-1, concentration(unknown compound) 0.001 mg/ml

Reaction: H2O + Galactan <-> D-Galactose + Galactan (SABIO-RK)